Organism: Homo sapiens
Source: UbiBrowser, known E3 ligase substrates

Substrates (2):
- BRAF (B-Raf proto-oncogene, serine/threonine kinase): PMID 22628551
- CD63 (CD63 molecule): PMID 39104473

E3 family: RING
E3 ubiquitin ligase: RNF149 (ring finger protein 149)
